3 reactions in ModelSEED biochemistry, ordered through shared intermediates.

1. rxn43214 | unnamed reaction | NADPH + O2 + H+ + Tetracycline => H2O + NADP + 11a-hydroxytetracycline
2. rxn45493 | unnamed reaction | 11a-hydroxytetracycline <=> 11a-hydroxytetracycline-6,12-hemiketal
3. rxn40773 | unnamed reaction | 11a-hydroxytetracycline-6,12-hemiketal <=> UNKNOWN

These steps belong to the MetaCyc pathway tetracycline resistance.
Classes: Antibiotic Resistance; Detoxification; Secondary Metabolite Degradation; Degradation/Utilization/Assimilation
Contained in: Antibiotic degradation